microvillus membrane
Organism: Homo sapiens
Source: Ramilowski location, location

Members (8):
- CA9, DPEP1, EZR, MSN, MUC20, PDPN, PROM1, PROM2